Organism: Caldicellulosiruptor saccharolyticus DSM 8903
Source: RegPrecise 3
Regulator type: RNA regulatory element
Size: 4 genes in 1 operons
Method: comparative genomics reconstruction; positions are relative to the first gene's start codon

Regulated operons:
- ribD-ribE-ribBA-ribH. Element: GTCCATCCTTCGGGG... at -248 (score 114.9). Genes: ribD (Csac_0794): Diaminohydroxyphosphoribosylaminopyrimidine deaminase (EC 3.5.4.26) / 5-amino-6-(5-phosphoribosylamino)uracil reductase (EC 1.1.1.193); ribE (Csac_0793): Riboflavin synthase alpha chain (EC 2.5.1.9); ribBA (Csac_0792): 3,4-dihydroxy-2-butanone 4-phosphate synthase / GTP cyclohydrolase II (EC 3.5.4.25); ribH (Csac_0791): 6,7-dimethyl-8-ribityllumazine synthase (EC 2.5.1.9).

Regulon: FMN regulon
Biological process: Riboflavin biosynthesis
Effector: Flavin mononucleotide
Regulator family: RF00050
Regulog: FMN - Thermoanaerobacterales
